Automatic matches of the figure's words to Drosophila melanogaster gene names (unchecked): Gpo1, Pep, brat, pe, Au

Caption: Model for the effect of PEPCK and NADH on glucose metabolism. (a) Proliferating cells require glucose for processes including the synthesis of nucleotides (via the pentose-phosphate pathway), membrane lipids (via pyruvate and citrate) and energy (via pyruvate or the glycerol-3-phosphate shuttle). Cytoplasmic NADH is produced in making phosphoenolpyruvate, which must be oxidised for glycolysis to continue. NADH can be oxidised by making lactate, but this prevents the use of pyruvate for lipid synthesis or energy. The glycerol-3-phosphate shuttle can oxidise NADH, but does so at the cost of generating elevated ROS levels. PEPCK mediates glyceroneogenesis (broad arrow), which uses citrate exported from mitochondria to generate glycerol-3-phosphate while oxidising NADH. Our model is that depletion of PEPCK decreases the levels of cytoplasmic NAD+ , which inhibits glycolysis unless the NAD+ can be regenerated by the glycerol-3-phosphate shuttle. This shuttle generates reactive oxygen species, so its use is limited in CIN cells which are already redox stressed. The inhibitors used to test this model are shown with their targets. Abbreviations: DHAP: dihydroxyacetone phosphate, Gpdh: Glycerol-3-phosphate Dehydrogenase, Gpo1: mitochondrial Glycerol-3-Phosphate Dehydrogenase/Glycero-phosphate oxidase, iGP1: inhibitor of Glycerophosphate oxidase 1, Met: Metformin, Nam: nicotinamide, FeCN: ferricyanide, PEPCK: Phosphoenolpyruvate Carboxykinase. (b) The effect of PEPCK depletion on glucose uptake in brat depleted brain tissue. The uptake of fluorescently labelled 2-NBD-glucose in 3rd instar larval brains was increased by the depletion of Brat (actin > Gal4; UAS-RFP; UAS-brat-RNAi; p < 0.001, n ≥ 25). Depleting PEPCK in these brat tumors (actin > Gal4; UAS-RFP; UAS-brat-RNAi; UAS-PEPCK-RNAi) led to significantly lower uptake of labelled glucose (p < 0.001, n ≥ 25), which was rescued by feeding the larvae with ferricyanide (FeCN, p < 0.05, n ≥ 23). Error bars show 95% confidence intervals. Comparisons were done by multiple t-tests using Tukey’s method.
Paper: Phosphoenolpyruvate Carboxykinase Maintains Glycolysis-driven Growth in Drosophila Tumors. Rashid Hussain, et al. Sci Rep. 2017;7:11531. PMC5599506, F4
Pathway figure: Model for the effect of PEPCK and NADH on glucose metabolism
